Activating the osteoblastic USP26 pathway alleviates multiorgan fibrosis by decreasing IR
Activating the Osteoblastic USP26 Pathway Alleviates Multi‐Organ Fibrosis by Decreasing Insulin Resistance. Jiyuan Tang, et al. Adv Sci (Weinh). 2026 Feb;13(10). PMC12915124, F10

Schematic of activating the osteoblastic USP26 pathway alleviates multiorgan fibrosis by decreasing IR. The loss of USP26 in osteoblasts results in decreased bone formation, as well as multi‐organ fibrosis associated with IR. Mechanistically, the absence of USP26 reduces glycolysis and lactate accumulation, leading to decreased H3K18LA in the promoter region of KSRP. This results in lower transcription of KSRP and diminished alternative splicing of FSTL1 mRNA by KSRP. Consequently, the elevated FSTL1 contributes to IR and elevated blood glucose levels. This leads to the buildup of AGEs in the blood, ultimately leading to multi‐organ fibrosis. Furthermore, activating the USP26 pathway specifically in osteoblasts through EV‐based bone‐targeting drug or compression loading can effectively prevent multi‐organ fibrosis induced by IR
